SynGO synapse annotation of Arf6
Organism: Rattus norvegicus
Type: Gene Ontology causal activity model
Rationale: Fig S1C: Biochemical fractionation indicates enrichment of Arf6 at pH6 similarly to the SV protein synaptophysin. Fig S1A: Endogenous Arf6 colocalizes with both presynaptic (Synaptophysin) and postsynaptic (Homer1) markers in primary rat hippocampal neurons (17 days in vitro, DIV) and triple labelling showed expression of the small GTPase at the presynaptic and postsynaptic site of single synaptic puncta. Fig S1B: Arf6 immunoreaction product colocalises with Vglut1 and lies adjacent to homer. 18/01/2021 Dnyanada: The paper does not comment on the specificity of the antibody used.. Experimental description: Sprague-Dawley rats were from Charles River were used in this study.

Annotated activities:
1. activity of Arf6 [cell-based assay, confocal microscopy, immunodetection assay: PMID 26731518]
   occurs in: presynapse (part of hippocampal formation) [PMID 26731518]

Gene products: Arf6